Representation of the interplay between ASCT2, LAT1 and mTOR pathway in colorectal cancer (CRC)
LAT1 and ASCT2 Related microRNAs as Potential New Therapeutic Agents against Colorectal Cancer Progression. Francisca Dias, et al. Biomedicines. 2021 Feb;9(2):195. PMC7920065, F1

Representation of the interplay between ASCT2, LAT1 and mTOR pathway in colorectal cancer (CRC). This image was created using BioRender.
